# Metaldehyde
KEGG compound C18744

Properties
- Formula: C8H16O4
- Exact mass: 176.1049
- Mol weight: 176.21

Classification
- Pesticides > Pesticides > Others > Molluscacide

Cross-references
- CAS: 108-62-3
- PubChem: 124489418
